Target: ZBTB20
Organism: Homo sapiens
Identifier: Q9HC78
Protein name: Zinc finger and BTB domain-containing protein 20

Regulation collected from pathway and interaction resources:
1. FOS (Protein c-Fos) regulates transcription of ZBTB20 [ENCODE-proximal, JASPAR, PAZAR, ReMap, DoRothEA confidence B; PMID 20139302]
2. FOXP3 (Forkhead box protein P3) regulates transcription of ZBTB20 [HTRIdb; PMID 20554955]
3. IRF4 (Interferon regulatory factor 4) induces transcription of ZBTB20 [ExTRI, NTNU.Curated, ReMap, DoRothEA confidence D; PMID 24711583]
4. NR1I2 (Nuclear receptor subfamily 1 group I member 2) induces transcription of ZBTB20 [HTRI, HTRIdb, DoRothEA confidence D; PMID 19129222]
5. hsa-miR-200a-3p targets the mRNA of ZBTB20 [miRTarBase; PMID 38869276]
6. hsa-miR-214 targets the mRNA of ZBTB20 [miRecords; PMID 21654638]

Intercellular roles and location: intracellular